Functional roles, each with the reactions it catalyses.

NADH-ubiquinone oxidoreductase chain B (EC 1.6.5.3)
  rxn10122: NADH [inside] + 4.5 H+ [inside] + Ubiquinone-8 [inside] => NAD [inside] + 3.5 H+ [outside] + Ubiquinol-8 [inside]
NADH-ubiquinone oxidoreductase chain D (EC 1.6.5.3)
  rxn10122: NADH [inside] + 4.5 H+ [inside] + Ubiquinone-8 [inside] => NAD [inside] + 3.5 H+ [outside] + Ubiquinol-8 [inside]
NADH-ubiquinone oxidoreductase chain H (EC 1.6.5.3)
  rxn10122: NADH [inside] + 4.5 H+ [inside] + Ubiquinone-8 [inside] => NAD [inside] + 3.5 H+ [outside] + Ubiquinol-8 [inside]

These steps belong to the SEED subsystem CBSS-69014.3.peg.2094.
Class: Clustering-based subsystems > Membrane-bound hydrogenase